acetan biosynthesis

Source: MetaCyc pathway diagram

Processes:
1. di-trans,octa-cis-undecaprenyl phosphate + UDP-α-D-glucose => α-D-glucopyranosyl-diphosphoundecaprenol + UMP
   catalysed by: GumD; WcaJ [plasma membrane]; AceA
2. α-D-glucopyranosyl-diphosphoundecaprenol + UDP-α-D-glucose => β-D-glucosyl-(1,4)-α-D-glucosyl-diphosphoundecaprenol + UDP + H+
   catalysed by: GumM; AceB
3. GDP-α-D-mannose + β-D-glucosyl-(1,4)-α-D-glucosyl-diphosphoundecaprenol => H+ + GDP + α-D-Man-(1→3)-β-D-Glc-(1→4)-α-D-Glc-1-diphospho-ditrans,octacis-undecaprenol
   catalysed by: GumH; AceC
4. α-D-Man-(1→3)-β-D-Glc-(1→4)-α-D-Glc-1-diphospho-ditrans,octacis-undecaprenol + UDP-α-D-glucuronate => UDP + H+ + β-D-GlcA-(1→2)-α-D-Man-(1→3)-β-D-Glc-(1→4)-α-D-Glc-1-diphospho-ditrans,octacis-undecaprenol
   catalysed by: GumK
5. UDP-α-D-glucose + β-D-GlcA-(1→2)-α-D-Man-(1→3)-β-D-Glc-(1→4)-α-D-Glc-1-diphospho-ditrans,octacis-undecaprenol => UDP + H+ + α-D-glucosyl-(1,2)-β-D-glucuronate-(1,2)-α-D-mannosyl-(1,3)-β-D-glucosyl-(1,4)-α-D-glucosyl-diphosphoundecaprenol
   catalysed by: AceQ
6. UDP-α-D-glucose + α-D-glucosyl-(1,2)-β-D-glucuronate-(1,2)-α-D-mannosyl-(1,3)-β-D-glucosyl-(1,4)-α-D-glucosyl-diphosphoundecaprenol => β-D-glucosyl-(1,6)-α-D-glucosyl-(1,2)-β-D-glucuronate-(1,2)-α-D-mannosyl-(1,3)-β-D-glucosyl-(1,4)-α-D-glucosyl-diphosphoundecaprenol + H+ + UDP
   catalysed by: AceP
7. dTDP-β-L-rhamnose + β-D-glucosyl-(1,6)-α-D-glucosyl-(1,2)-β-D-glucuronate-(1,2)-α-D-mannosyl-(1,3)-β-D-glucosyl-(1,4)-α-D-glucosyl-diphosphoundecaprenol => β-L-rhamnosyl-(1,6)-β-D-glucosyl-(1,6)-α-D-glucosyl-(1,2)-β-D-glucuronate-(1,2)-α-D-mannosyl-(1,3)-β-D-glucosyl-(1,4)-α-D-glucosyl-diphosphoundecaprenol + dTDP + H+
   catalysed by: AceR
8. acetyl-CoA + β-L-rhamnosyl-(1,6)-β-D-glucosyl-(1,6)-α-D-glucosyl-(1,2)-β-D-glucuronate-(1,2)-α-D-mannosyl-(1,3)-β-D-glucosyl-(1,4)-α-D-glucosyl-diphosphoundecaprenol => β-L-rhamnosyl-(1,6)-β-D-glucosyl-(1,6)-α-D-glucosyl-(1,2)-β-D-glucuronate-(1,2)-6-O-acetyl-α-D-mannosyl-(1,3)-β-D-glucosyl-(1,4)-α-D-glucosyl-diphosphoundecaprenol + coenzyme A
9. acetyl-CoA + β-L-rhamnosyl-(1,6)-β-D-glucosyl-(1,6)-α-D-glucosyl-(1,2)-β-D-glucuronate-(1,2)-6-O-acetyl-α-D-mannosyl-(1,3)-β-D-glucosyl-(1,4)-α-D-glucosyl-diphosphoundecaprenol => coenzyme A + β-L-rhamnosyl-(1,6)-β-D-glucosyl-(1,6)-α-D-glucosyl-(1,2)-β-D-glucuronate-(1,2)-6-O-acetyl-α-D-mannosyl-(1,3)-β-D-glucosyl-(1,4)-6-O-acetyl-α-D-glucosyl-diphosphoundecaprenol
10. β-L-rhamnosyl-(1,6)-β-D-glucosyl-(1,6)-α-D-glucosyl-(1,2)-β-D-glucuronate-(1,2)-6-O-acetyl-α-D-mannosyl-(1,3)-β-D-glucosyl-(1,4)-6-O-acetyl-α-D-glucosyl-diphosphoundecaprenol => acetan + di-trans,octa-cis-undecaprenyl diphosphate

Identifier: PWY-6658
